Protein: ACTN1 (actinin alpha 1)
Species: Homo sapiens
Database: PhosphoSitePlus regulatory sites
Protein type: Cytoskeletal; Motility/polarity/chemotaxis
UniProt: P12814

Modified sites with a known effect (1):
- Y12 phosphorylation: DSQQTNDyMQPEEDW | function: molecular association, regulation; phosphorylation | process: cell motility, altered; cytoskeletal reorganization | protein binding: Src (induced); ITGA2B (induced) | note: required for dorsal stress fiber establishment, transverse arc maintenance, and focal adhesion maturation; inhibits PAR1-induced ITGA2b activation in CMK; Phosphorylation of ACTN1 Y12 is required for PTP 1B to dephosphorylate FAK Y397.  Y12F mutation or no expression of ACTN1 significantly decreases the FAK Y397 dephosphorylation by PTP 1B.   Src's binding to phospho-Y12 ACTN1 competes with Src's binding to FAK. | PMID 16291744; 20940419; 23454549
